GRM3: pathway-derived functional interactions
Reactome functional interaction network. Organism: Homo sapiens.

GRM3 is acted on by [catalysis] GRK1, GRK2, GRK3, GRK4, GRK5, GRK6, GRK7.
GRM3 is functionally linked, without direction, to [same complex, shared input] ARRB1, ARRB2, GNAI1, GNAI2, GNAI3, GNAO1, GNAT3, GNB1, GNG10, GNG12, GNG13, GNG2, GNG3, GNG4, GNG5, GNG7, GNG8, GNGT1, GNGT2.
GRM3 is inhibited by (-) [inhibition] GPSM1, GPSM3.